sibutramine
Danio rerio, Comparative Toxicogenomics Database, MeSH C058254

Sibutramine results in increased expression of mRNA:
- htr1ab (PMID 24978347)

Effects on cell and tissue processes:
- [sibutramine results in increased negative regulation of appetite] which results in decreased larval feeding behavior (PMID 24978347)
